Ftl1: innate immunity interactions
Curated in InnateDB. Organism: Mus musculus.

Ftl1 interacts with Irf8 (physical association; Ftl1 dna). chromatin immunoprecipitation array, macrophage, ascites, PMID 21731497